Organism: Burkholderia mallei (strain ATCC 23344)

Sub-pathway: dimethylallyl diphosphate from (2E)-4-hydroxy-3-methylbutenyl diphosphate
Step 1 of 1: 4-hydroxy-3-methylbut-2-enyl diphosphate reductase 1, gene ispH1 (BMAA1962), UniProt Q629Z7, EC 1.17.7.4
  isopentenyl diphosphate + 2 oxidized [2Fe-2S]-[ferredoxin] + H2O = (2E)-4-hydroxy-3-methylbut-2-enyl diphosphate + 2 reduced [2Fe-2S]-[ferredoxin] + 2 H(+) [RHEA:24488]
  dimethylallyl diphosphate + 2 oxidized [2Fe-2S]-[ferredoxin] + H2O = (2E)-4-hydroxy-3-methylbut-2-enyl diphosphate + 2 reduced [2Fe-2S]-[ferredoxin] + 2 H(+) [RHEA:24825]
  Cofactors: [4Fe-4S] cluster
  Function: Catalyzes the conversion of 1-hydroxy-2-methyl-2-(E)-butenyl 4-diphosphate (HMBPP) into a mixture of isopentenyl diphosphate (IPP) and dimethylallyl diphosphate (DMAPP). Acts in the terminal step of the DOXP/MEP pathway for isoprenoid precursor biosynthesis.
  Evidence for the pathway: by sequence model
Step 1 of 1: 4-hydroxy-3-methylbut-2-enyl diphosphate reductase 2, gene ispH2 (BMA2228), UniProt Q62HM8, EC 1.17.7.4
  isopentenyl diphosphate + 2 oxidized [2Fe-2S]-[ferredoxin] + H2O = (2E)-4-hydroxy-3-methylbut-2-enyl diphosphate + 2 reduced [2Fe-2S]-[ferredoxin] + 2 H(+) [RHEA:24488]
  dimethylallyl diphosphate + 2 oxidized [2Fe-2S]-[ferredoxin] + H2O = (2E)-4-hydroxy-3-methylbut-2-enyl diphosphate + 2 reduced [2Fe-2S]-[ferredoxin] + 2 H(+) [RHEA:24825]
  Cofactors: [4Fe-4S] cluster
  Function: Catalyzes the conversion of 1-hydroxy-2-methyl-2-(E)-butenyl 4-diphosphate (HMBPP) into a mixture of isopentenyl diphosphate (IPP) and dimethylallyl diphosphate (DMAPP). Acts in the terminal step of the DOXP/MEP pathway for isoprenoid precursor biosynthesis.
  Evidence for the pathway: by sequence model

Pathway: dimethylallyl diphosphate biosynthesis (isoprenoid biosynthesis) in Burkholderia mallei (strain ATCC 23344).
